# C1b-C1x:C6a+*-*+C1y:C5a-C1y; C5a-C1y:S2a+*-*+C1x:C1b+O5a-C1x+O2x; O5a-O2x:*-C1z:C5a-C1y
KEGG reaction class RC02925 (atom-type changes at the reaction centre, the different atoms and the matched atoms)

Substrate-product pairs:
  Malonyl-CoA / 6,8a-Seco-6,8a-deoxy-5-oxoavermectin ''2b'' aglycone
  Malonyl-CoA / 6,8a-Seco-6,8a-deoxy-5-oxoavermectin ''1b'' aglycone
  Malonyl-CoA / 6,8a-Seco-6,8a-deoxy-5-oxoavermectin ''2a'' aglycone
  Malonyl-CoA / 6,8a-Seco-6,8a-deoxy-5-oxoavermectin ''1a'' aglycone

Reactions:
  2-Methylbutanoyl-CoA + 5 Methylmalonyl-CoA + 7 Malonyl-CoA + 9 NADPH + 9 H+ <=> 6,8a-Seco-6,8a-deoxy-5-oxoavermectin ''2a'' aglycone + 12 CO2 + 13 CoA + 5 H2O + 9 NADP+ (R06480)
  2-Methylbutanoyl-CoA + 5 Methylmalonyl-CoA + 7 Malonyl-CoA + 9 NADPH + 9 H+ <=> 6,8a-Seco-6,8a-deoxy-5-oxoavermectin ''1a'' aglycone + 12 CO2 + 13 CoA + 6 H2O + 9 NADP+ (R06481)
  2-Methylpropanoyl-CoA + 5 Methylmalonyl-CoA + 7 Malonyl-CoA + 9 NADPH + 9 H+ <=> 6,8a-Seco-6,8a-deoxy-5-oxoavermectin ''2b'' aglycone + 12 CO2 + 13 CoA + 5 H2O + 9 NADP+ (R06482)
  2-Methylpropanoyl-CoA + 5 Methylmalonyl-CoA + 7 Malonyl-CoA + 9 NADPH + 9 H+ <=> 6,8a-Seco-6,8a-deoxy-5-oxoavermectin ''1b'' aglycone + 12 CO2 + 13 CoA + 6 H2O + 9 NADP+ (R06483)

Pathways:
  Biosynthesis of secondary metabolites (rn01110)

Orthologs:
  avermectin polyketide synthase AveA1 (K14371)
  avermectin polyketide synthase AveA2 (K24567)
  avermectin polyketide synthase AveA3 (K24568)
  avermectin polyketide synthase AveA4 (K24569)
